MNN5 (SGD:S000003722)
Organism: Saccharomyces cerevisiae S288C
Type: Gene Ontology causal activity model

Annotated activities:
- MNN5 has alpha-1,2-mannosyltransferase activity [PMID 9756928]
- MNN5 acts in glycoprotein biosynthetic process [PMID 9756928]
Other statements:
- MNN5 (located in Golgi apparatus) [PMID 9756928]